A compound

Properties:
Formula: C9H17O12P
Exact mass: 348.0458
Mol weight: 348.20

Reactions:
GDP-mannose + 3-Phospho-D-glycerate <=> GDP + this compound (R05768, EC 2.4.1.217)
this compound + H2O <=> 2-O-(alpha-D-Mannosyl)-D-glycerate + Orthophosphate (R05790, EC 3.1.3.70)

Pathways:
Fructose and mannose metabolism (map00051)
Metabolic pathways (map01100)

The compound described above: 2-(alpha-D-Mannosyl)-3-phosphoglycerate
KEGG compound C11516

Cross-references:
PubChem: 13686
NIKKAJI: J2.774.854F
